D-Psicose
KEGG compound C06468
Also called: D-ribo-Hex-2-ulose; D-ribo-2-Hexulose; D-ribo-2-Ketohexulose; D-erythro-Hexulose; D-Pseudofructose; D-Allulose; D-Altrulose

[Properties]
- Formula: C6H12O6
- Exact mass: 180.0634
- Mol weight: 180.16

[Reactions]
- D-Psicose <=> D-Fructose (R10817, EC 5.1.3.30, 5.1.3.31)

[Classification]
- Compounds with biological roles > Carbohydrates > Monosaccharides > Ketoses

[Cross-references]
- CAS: 551-68-8
- PubChem: 8700
- ChEBI: 187912 27605
- PDB-CCD: WEB[PDBj]
- J-GLOBAL: J56.261K
